Organism: Mycobacterium vanbaalenii PYR-1
Source: RegPrecise 3
Regulator type: RNA regulatory element
Size: 4 genes in 4 operons
Method: comparative genomics reconstruction; positions are relative to the first gene's start codon

Regulated operons:
Operon Mvan_0329
  Element: ATTCTGGTGTCGAGG... at -186 (score 41.2)
  Mvan_0329: Hypothetical protein
Operon ykoY2
  Element: TGGTCCGTGGAGGGG... at -149 (score 54.5)
  ykoY2 (Mvan_0331): Membrane protein TerC, possibly involved in tellurium resistance
Operon COG2119
  Element: TGGTGGCAGCGAAGG... at -190 (score 54.8)
  COG2119 (Mvan_4708): Possible transmambrane protein
Operon ykoY
  Element: TGAGCGGCTTGGAGG... at -140 (score 46.9)
  ykoY (Mvan_5385): Membrane protein TerC, possibly involved in tellurium resistance

Regulon: yybP-ykoY regulon
Regulator family: RF00080
Regulog: yybP-ykoY - Mycobacteriaceae
